Pyrazinamide
KEGG compound C01956
Also called: Pyrazinoic acid amide

Properties:
- Formula: C5H5N3O
- Exact mass: 123.0433
- Mol weight: 123.11

Classification:
- Prodrugs [br08324.html]

Comment:
- Same as: D00144

Cross-references:
- CAS: 98-96-4
- PubChem: 5057
- ChEBI: 166571 45285
- PDB-CCD: PZA[PDBj]
- J-GLOBAL: J3.990J
